MNXR171038: reaction in the MetaNetX namespace

Reaction: (13Z)-docosenoate (MNXM11520) + H(+) (MNXM1) + glycerol (MNXM89612) = 1-(13Z-docosenoyl)-glycerol (MNXM746745) + H2O (WATER)
Mass and charge balanced.

The same reaction in each source database:
- Rhea 58084: 1-(13Z-docosenoyl)-glycerol + H2O = (13Z)-docosenoate + glycerol + H(+)
